Caption: Illustration of the signaling pathway by which metformin affects ovarian, cervical, and endometrial cancers
Paper: Metformin in gynecological disorders: pathogenic insights and therapeutic implications. Ping Nie, et al. Front Pharmacol. 2025;16(NA). PMC12052884, F4
Pathway figure: Metformin in gynecological disorders: pathogenic insights and therapeutic implications
